3,5,7-trioxododecanoyl-CoA synthase
Rhea reaction RHEA:34119

Enzyme classification: EC 2.3.1.206, 3,5,7-trioxododecanoyl-CoA synthase
Equation: hexanoyl-CoA + 3 malonyl-CoA + 3 H(+) = 3,5,7-trioxododecanoyl-CoA + 3 CO2 + 3 CoA
Left side:
- hexanoyl-CoA [hexanoyl-CoA(4−)]: CHEBI:62620; formula C27H42N7O17P3S, charge -4; SMILES CCCCCC(=O)SCCNC(=O)CCNC(=O)[C@H](O)C(C)(C)COP(=O)([O-])OP(=O)([O-])OC[C@H]1O[C@@H](n2cnc3c(N)ncnc32)[C@H](O)[C@@H]1OP(=O)([O-])[O-]
- 3 x malonyl-CoA [malonyl-CoA(5−)]: CHEBI:57384; formula C24H33N7O19P3S, charge -5; SMILES CC(C)(COP(=O)([O-])OP(=O)([O-])OC[C@H]1O[C@@H](n2cnc3c(N)ncnc32)[C@H](O)[C@@H]1OP(=O)([O-])[O-])[C@@H](O)C(=O)NCCC(=O)NCCSC(=O)CC(=O)[O-]
- 3 x H(+) [hydron]: CHEBI:15378; formula H, charge 1; SMILES [H+]
Right side:
- 3,5,7-trioxododecanoyl-CoA [3,5,7-trioxododecanoyl-CoA(4−)]: CHEBI:66957; formula C33H48N7O20P3S, charge -4; SMILES CCCCCC(=O)CC(=O)CC(=O)CC(=O)SCCNC(=O)CCNC(=O)[C@H](O)C(C)(C)COP(=O)([O-])OP(=O)([O-])OC[C@H]1O[C@@H](n2cnc3c(N)ncnc32)[C@H](O)[C@@H]1OP(=O)([O-])[O-]
- 3 x CO2 [carbon dioxide]: CHEBI:16526; formula CO2, charge 0; SMILES O=C=O
- 3 x CoA [coenzyme A(4−)]: CHEBI:57287; formula C21H32N7O16P3S, charge -4; SMILES CC(C)(COP(=O)([O-])OP(=O)([O-])OC[C@H]1O[C@@H](n2cnc3c(N)ncnc32)[C@H](O)[C@@H]1OP(=O)([O-])[O-])[C@@H](O)C(=O)NCCC(=O)NCCS
Reaction SMILES (left to right): CCCCCC(=O)SCCNC(=O)CCNC(=O)[C@H](O)C(C)(C)COP(=O)([O-])OP(=O)([O-])OC[C@H]1O[C@@H](N2C=NC3=C2N=CN=C3N)[C@H](O)[C@@H]1OP(=O)([O-])[O-].CC(C)(COP(=O)([O-])OP(=O)([O-])OC[C@H]1O[C@@H](N2C=NC3=C2N=CN=C3N)[C@H](O)[C@@H]1OP(=O)([O-])[O-])[C@@H](O)C(=O)NCCC(=O)NCCSC(=O)CC(=O)[O-].CC(C)(COP(=O)([O-])OP(=O)([O-])OC[C@H]1O[C@@H](N2C=NC3=C2N=CN=C3N)[C@H](O)[C@@H]1OP(=O)([O-])[O-])[C@@H](O)C(=O)NCCC(=O)NCCSC(=O)CC(=O)[O-].CC(C)(COP(=O)([O-])OP(=O)([O-])OC[C@H]1O[C@@H](N2C=NC3=C2N=CN=C3N)[C@H](O)[C@@H]1OP(=O)([O-])[O-])[C@@H](O)C(=O)NCCC(=O)NCCSC(=O)CC(=O)[O-].[H+].[H+].[H+]>>CCCCCC(=O)CC(=O)CC(=O)CC(=O)SCCNC(=O)CCNC(=O)[C@H](O)C(C)(C)COP(=O)([O-])OP(=O)([O-])OC[C@H]1O[C@@H](N2C=NC3=C2N=CN=C3N)[C@H](O)[C@@H]1OP(=O)([O-])[O-].O=C=O.O=C=O.O=C=O.CC(C)(COP(=O)([O-])OP(=O)([O-])OC[C@H]1O[C@@H](N2C=NC3=C2N=CN=C3N)[C@H](O)[C@@H]1OP(=O)([O-])[O-])[C@@H](O)C(=O)NCCC(=O)NCCS.CC(C)(COP(=O)([O-])OP(=O)([O-])OC[C@H]1O[C@@H](N2C=NC3=C2N=CN=C3N)[C@H](O)[C@@H]1OP(=O)([O-])[O-])[C@@H](O)C(=O)NCCC(=O)NCCS.CC(C)(COP(=O)([O-])OP(=O)([O-])OC[C@H]1O[C@@H](N2C=NC3=C2N=CN=C3N)[C@H](O)[C@@H]1OP(=O)([O-])[O-])[C@@H](O)C(=O)NCCC(=O)NCCS
Status: approved, chemically balanced.
Cross-references: KEGG R10171; MetaCyc RXN-7852
Comment: Published in: "Olivetol as product of a polyketide synthase in Cannabis sativa L." Raharjo T.J., Chang W.-T., Choi Y.H., Peltenburg-Looman A.M.G., Verpoorte R. Plant Sci. 166:381-385(2004).

Enzymes curated in Swiss-Prot (2 proteins, 1 organisms):
- Cannabis sativa (Hemp) (Marijuana): OLS, 3,5,7-trioxododecanoyl-CoA synthase (B1Q2B6; physiological direction left-to-right; experimental; PMID:19454282, PMID:19581347); PKSG4, 3,5,7-trioxododecanoyl-CoA synthase PKSG4 (F1LKH8; physiological direction left-to-right; by similarity)

Literature: PMID:19581347, PMID:22802619, PMID:19454282
